LONELY GUY gene family: from mosses to wheat, the key to the formation of active cytokinins in plants
The LONELY GUY gene family: from mosses to wheat, the key to the formation of active cytokinins in plants. Lei Chen, et al. Plant Biotechnol J. 2022 Apr;20(4):625-645. PMC8989509, F1

Outline of cytokinin biosynthetic and signal transduction pathway. Cytokinin riboside 5' monophosphates (cytokinin mononucleotides) are converted in one step by LONELY GUY (LOG) to the active cytokinin free bases (cytokinin nucleobases). In the putative two‐step process, ‘?’ refers to the paucity of support for cytokinin‐specific nucleotidases to convert the cytokinin nucleotides to ribosides, and ‘??’ refers similarly for cytokinin‐specific nucleosidases to convert cytokinin ribosides to nucleobases. Back conversion of nucleobases to nucleotides can occur via adenine phosphoribosyl transferase (APT1; Witte and Herde, ) and of ribosides to nucleotides by adenosine kinase (AK; Sakakibara, ). Cytokinin signal transduction is mediated by a two‐component system (TCS), consisting of histidine protein kinase receptors that sense the input and response regulators (RR) that mediate the output (Wang and Sheen, ). Cytokinin free bases are detected by histidine‐kinase receptors (HKs) on the ER (Romanov et al., ) or plasma membrane (Antoniadi et al., ; Kubiasova et al., ). Signal transduction is via a phospho relay with phosphate being transferred from the HKs by intermediary histidine phospho transfer proteins (HPs) leading to phosphorylation of type‐B response regulators (type‐B RRs) in the nucleus. The type‐B RRs are Myb‐type transcription factors that regulate transcription of primary response genes, leading to cytokinin responses. Negative regulator type‐A RRs are also transcribed (Zubo and Schaller, ). It should be noted that, while the essential TCS appears to be the same in monocots and dicots, rice also has a novel serine/threonine kinase receptor known as CHARK (Ito and Kurata, ; Halawa et al., ). Additionally, some rice RRs have acquired novel functions distinct from their roles in dicots (Worthen et al., ). A detailed figure of cytokinin biosynthesis and metabolism can be viewed in Chen et al. (), and a model of the signal transduction pathway in Romanov et al. ().

Automatic matches of the figure's words to Homo sapiens gene names (unchecked): CDK9, FGL1, HPS1, AP3B1, FAS, TAP1, LYPLA1
